a purine D-ribonucleoside (cpd38175) in ModelSEED biochemistry

formula C10H12N4O4R2, charge 1; SMILES *C1=[NH+]C(=*)c2ncn([C@@H]3O[C@H](CO)[C@@H](O)[C@H]3O)c2N1

ChEBI 142355

Consumed in:
- Phosphate + a purine D-ribonucleoside <=> Ribose 1-phosphate + a purine nucleobase (rxn49306)
- H2O + a purine D-ribonucleoside <=> D-Ribose + a purine nucleobase (rxn49538)